NXT2
Organism: Homo sapiens

Complexes listed under this subunit:
1. NXF5-NXT2 mRNA nuclear export factor complex: NXF5 x2, NXT2 x2 [ComplexPortal; PMID 14755292]